Pathway figure: MicroRNA Expression Changes and Integrated Pathways Associated With Poor Outcome in Canine Osteosarcoma
Paper: MicroRNA Expression Changes and Integrated Pathways Associated With Poor Outcome in Canine Osteosarcoma. Deanna D. Dailey, et al. Front Vet Sci. 2021;8:637622. PMC8081964, F3
Candidate Homo sapiens genes, from OCR of the figure and alias matching: JAG1, LFNG, NUMB, NOTCH1, CTNNB1, SMO, RB1, GLI1, CD44, HES1, NFKB1, CCND1, IGF1R, ERBB2, CDKN1A, PARP1, CFLAR

Caption: Notch/HES1-associated miRNA–mRNA interactions. Dysregulated genes are shown as ovals or polygons, dysregulated miRNAs are shown in text boxes. In both cases, red indicates expression that is higher in tumors than in normal bone, blue indicates expression that is lower in tumors, and purple indicates that one probe in the Affymetrix array showed NFKB1 as upregulated and another as downregulated. Genes on the left are ligands or inhibitors of Notch; genes on the right are downstream targets of the Notch signaling pathway and/or specifically interact with HES1.
